AMP biosynthesis via de novo pathway in Yersinia pseudotuberculosis serotype O:3 (strain YPIII)

Class: Purine metabolism

Sub-pathway: AMP from IMP
Step 1 of 2: Adenylosuccinate synthetase, gene purA (YPK_3793), UniProt B1JMN3, EC 6.3.4.4
  IMP + L-aspartate + GTP = N(6)-(1,2-dicarboxyethyl)-AMP + GDP + phosphate + 2 H(+) [RHEA:15753]
  Cofactors: Mg(2+)
  Location: Cytoplasm
  Function: Plays an important role in the de novo pathway of purine nucleotide biosynthesis. Catalyzes the first committed step in the biosynthesis of AMP from IMP.
  Evidence for the pathway: by sequence model
